MNXR198896: Aspartate racemase

Reaction: L-aspartate = D-Aspartate
Not balanced or not checked.
Compounds:
- L-aspartate (MNXM1364497; chebi:29991), C4H6NO4, charge -1, SMILES [NH3+][C@@H](CC(=O)[O-])C(=O)[O-]
- D-Aspartate (MNXM1364498; biggM:asp__D)
EC numbers: 5.1.1.13 (aspartate racemase)

The same reaction in each source database:
- BiGG ASPR (Aspartate racemase): L-Aspartate = D-Aspartate
